Ortholog: uncharacterized protein
KEGG ortholog K09907

Functional classification
KEGG Orthology (KO) > Not Included in Pathway or Brite > Poorly characterized > Function unknown

Genes in model organisms
Escherichia coli K-12 MG1655: yecM

Cross-references
COG: COG3102
